PHACTR1 (Homo sapiens): relations recorded in Comparative Toxicogenomics Database
Gene-to-gene relations here were derived automatically, often by joining two papers through a shared chemical. They need not mean that one gene acts on the other.

PHACTR1 has its expression controlled by TGFB1 [PMID 30165855].
PHACTR1 has its state changed by CXCL8 [PMID 25435355, 28238931]; HSPA1A [PMID 25435355, 31730894].
PHACTR1 is affected by 17beta-estradiol [PMID 30165855]; 3-methylcholanthrene [PMID 20348232]; 4,4'-sulfonyldiphenol [PMID 30616060, 31601247]; Aflatoxin B2 alpha [PMID 30157460]; CGP 52608 [PMID 28238834]; aflatoxin B1 [PMID 30157460]; aristolochic acid A [PMID 33212167]; benzo[a]pyrene [PMID 22228805, 25435355, 27901495, 30157460, 32234424, 34015484]; benzo[e]pyrene [PMID 30157460]; bis(2-ethylhexyl) phthalate [PMID 31163220]; bisphenol A [PMID 31601247]; butanal [PMID 30002397]; cyclosporin A [PMID 20106945]; doxorubicin [PMID 29803840]; fulvestrant [PMID 31601247]; heptanal [PMID 30002397]; hexanal [PMID 30002397]; methapyrilene [PMID 30157460]; nonanal [PMID 30002397]; octanal [PMID 30002397]; paracetamol [PMID 22230336]; pentanal [PMID 30002397]; propanal [PMID 30002397]; prothioconazole [PMID 35048155]; silicon dioxide [PMID 23806026].
PHACTR1 is affected by sunitinib [PMID 31533062]; valproic acid [PMID 25979313]; zoledronic acid [PMID 24714768].
PHACTR1 is in a complex with AHR; RORA.